Text mining of the figure suggests these Homo sapiens genes: AIM2, NLRP1, IFI16, BRCC3, USP7, USP47, ARIH2, TRIM31
Text mining of the figure suggests these Mus musculus genes: Aim2, Brcc3, Usp7, Usp47, Arih2, Trim31

Caption: Herpesviruses-associated escape modes in Inflammasome mediated signaling cascades. The NLRP3 interacts with apoptosis-associated speck-like protein containing a CARD (ASC) via its pyrin domain (PYD) and the CARD of ASC recruits the CARD of pro-caspase-1 to generate NLRP3-ACS-pro-caspase-1 complex (also called NLRP3 inflammasome). The words of red color indicate herpesviruses proteins. The gray boxes represent cellular DUBs. Solid lines represent inflammatory signaling pathway. The dashed lines indicate effects of cellular E3 ubiquitin ligases (or DUBs) on molecules in inflammatory signaling pathway.
Paper: Modulation of Ubiquitin Signaling in Innate Immune Response by Herpesviruses. Sandrine-M. Soh, et al. Int J Mol Sci. 2022 Jan;23(1):492. PMC8745310, F3
Pathway figure: Ubiquitin Signaling in Innate Immune Response by Herpesviruses
